Reaction: (6R)-5,10-methylene-5,6,7,8-tetrahydrofolate (MNXM1102150) + 2-oxobutanoate (MNXM159) + H(+) (MNXM1) + H2O (WATER) = (6S)-5,6,7,8-tetrahydrofolate (MNXM1103936) + AKOS006378692 (MNXM819718)
Mass and charge balanced.
Compounds:
- (6R)-5,10-methylene-5,6,7,8-tetrahydrofolate (MNXM1102150; chebi:15636), C20H21N7O6, charge -2, SMILES NC1=NC2=C(C(=O)N1)N1CN(C3=CC=C(C(=O)N[C@@H](CCC(=O)[O-])C(=O)[O-])C=C3)C[C@H]1CN2
- 2-oxobutanoate (MNXM159; chebi:16763), C4H5O3, charge -1, SMILES CCC(=O)C(=O)[O-]
- H(+) (MNXM1; mnx:PROTON), H, charge 1, SMILES [H+]
- H2O (WATER; mnx:WATER), H2O, charge 0, SMILES [H]O[H]
- (6S)-5,6,7,8-tetrahydrofolate (MNXM1103936; chebi:57453), C19H21N7O6, charge -2, SMILES NC1=NC2=C(N[C@@H](CNC3=CC=C(C(=O)N[C@@H](CCC(=O)[O-])C(=O)[O-])C=C3)CN2)C(=O)N1
- AKOS006378692 (MNXM819718; chebi:185047), C5H8O4, charge 0, SMILES CC(CO)C(=O)C(=O)O

The same reaction in each source database:
- SABIO-RK: H2O + 5,10-Methylenetetrahydrofolate + 2-Oxobutyrate = 5,6,7,8-Tetrahydrofolate + 4-Hydroxy-3-methyl-2-oxobutanoic acid

Names: 3-methyl-2-oxobutanoate hydroxymethyltransferase
EC numbers: 2.1.2.11 (3-methyl-2-oxobutanoate hydroxymethyltransferase)
Source identifiers: SABIO-RK 14653
MetaNetX MNXR172489
